NELL1: pathway-derived functional interactions
Reactome functional interaction network. Organism: Homo sapiens.

NELL1 is acted on by [expression control] CTCF, ETS1.